# Metabolism and Physiological Effects of Phenyl sulfate (SMP0123213, PW124563)

Organism: Homo sapiens
Category: Metabolite Pathway / Metabolic

## Description
Phenyl sulphate is a phenolic compound that is formed through gut microbial metabolism from dietary tyrosine and a sulfation reaction in liver hepatic cells. After being transported into gut microbes, tyrosine undergoes a reaction with the enzyme tyrosine phenol-lyase to form phenol. Phenol that is produced from the gut microbes then enters systemic circulation. Ultimately phenol undergoes a sulfation reaction in a liver hepatocyte through a sulfotransferase enzyme to form Phenyl sulphate. When Phenyl sulphate returns back into systemic circulation it is shown to be a major uremic toxin through high levels of retention. Phenyl sulphate is shown to cause albuminuria and diabetic kidney disease.

## Proteins
Multidrug resistance-associated protein 4 (ABCC4, O15439); Sulfotransferase 1A2 (SULT1A2, P50226)

## Genes in the diagram
CDR20291_0805

## Compounds and other labels in the diagram
Ammonia; L-Tyrosine; Phenol; Phenol sulphate; Phosphoadenosine phosphosulfate; Pyruvate; Water

## References
PMID 8697101, PMID 7581483, PMID 8033246